Curated chemical-gene interactions, Comparative Toxicogenomics Database
Organism: Homo sapiens

The compound binds to protein:
- PPARA, PPARD, PPARG, RXRA, RXRB, RXRG (PMID 23843199)

The compound analog binds to protein:
- ESR1, ESR2 (PMID 15464722)

Compound: diheptyl phthalate (MeSH C089799)
